MNXR199505: reaction in the MetaNetX namespace

Reaction: octanoyl-CoA + acetyl-CoA + 6 malonyl-CoA + 5 H(+) = 6 CO2 + 4-O-demethylsphaerophorin + 8 CoA + H2O
Mass and charge balanced.
Compounds:
- octanoyl-CoA (MNXM1093479; chebi:57386), C29H46N7O17P3S, charge -4, SMILES CCCCCCCC(=O)SCCNC(=O)CCNC(=O)[C@H](O)C(C)(C)COP(=O)([O-])OP(=O)([O-])OC[C@H]1O[C@@H](N2C=NC3=C2N=CN=C3N)[C@H](O)[C@@H]1OP(=O)([O-])[O-]
- acetyl-CoA (MNXM1104266; chebi:57288), C23H34N7O17P3S, charge -4, SMILES CC(=O)SCCNC(=O)CCNC(=O)[C@H](O)C(C)(C)COP(=O)([O-])OP(=O)([O-])OC[C@H]1O[C@@H](N2C=NC3=C2N=CN=C3N)[C@H](O)[C@@H]1OP(=O)([O-])[O-]
- malonyl-CoA (MNXM1106093; chebi:57384), C24H33N7O19P3S, charge -5, SMILES CC(C)(COP(=O)([O-])OP(=O)([O-])OC[C@H]1O[C@@H](N2C=NC3=C2N=CN=C3N)[C@H](O)[C@@H]1OP(=O)([O-])[O-])[C@@H](O)C(=O)NCCC(=O)NCCSC(=O)CC(=O)[O-]
- H(+) (MNXM1; mnx:PROTON), H, charge 1, SMILES [H+]
- CO2 (MNXM13; chebi:16526), CO2, charge 0, SMILES O=C=O
- 4-O-demethylsphaerophorin (MNXM1559576; metacycM:CPD-25033), C22H25O7, charge -1, SMILES CCCCCCCC1=C(C(=O)[O-])C(O)=CC(OC(=O)C2=C(O)C=C(O)C=C2C)=C1
- CoA (MNXM727276; chebi:57287), C21H32N7O16P3S, charge -4, SMILES CC(C)(COP(=O)([O-])OP(=O)([O-])OC[C@H]1O[C@@H](N2C=NC3=C2N=CN=C3N)[C@H](O)[C@@H]1OP(=O)([O-])[O-])[C@@H](O)C(=O)NCCC(=O)NCCS
- H2O (WATER; mnx:WATER), H2O, charge 0, SMILES [H]O[H]
EC numbers: 2.3.1.M104

The same reaction in each source database:
- MetaCyc RXN-22747: acetyl-CoA + octanoyl-CoA + 6 malonyl-CoA + 5 H+ => 4-O-demethylsphaerophorin + 8 coenzyme A + 6 CO2 + H2O
